HCMV-UL145 inhibition of STAT2 via DDB1/CUL4A (Human-Herpesvirus)
GO-CAM causal activity model. Organism: Homo sapiens, Human herpesvirus 5 strain Merlin.
Gene products: CUL4A, DDB1, RBX1, STAT2, UL145

Activities:
1. ubiquitin-like ligase-substrate adaptor activity, enabled by UL145 [direct assay: PMID 32075763]
   input: DDB1 [PMID 32075763]; STAT2 [PMID 32075763]
   occurs in: host cell nucleus [PMID 32075763]
   part of: symbiont-mediated suppression of host JAK-STAT cascade via inhibition of STAT2 activity [PMID 32075763]
   directly positively regulates (+) step 2 (DDB1 cullin family protein binding) [direct assay: PMID 32075763]
2. cullin family protein binding, enabled by DDB1 [physical interaction: PMID 14739464]
   input: CUL4A [PMID 10585395]
   occurs in: nucleus [PMID 10585395]
   part of: positive regulation of protein catabolic process [PMID 16949367]
   directly positively regulates (+) step 3 (CUL4A ubiquitin protein ligase binding) [physical interaction: PMID 14739464]
3. ubiquitin protein ligase binding, enabled by CUL4A [direct assay: PMID 20870715]
   input: RBX1 [PMID 20870715]
   occurs in: nucleus [PMID 10585395]
   part of: positive regulation of protein catabolic process [PMID 20870715]
   directly positively regulates (+) step 4 (RBX1 ubiquitin protein ligase activity) [direct assay: PMID 20870715]
4. ubiquitin protein ligase activity, enabled by RBX1 [direct assay: PMID 20870715]
   input: STAT2 [PMID 35938868]
   occurs in: nucleus [PMID 20870715]
   part of: positive regulation of protein catabolic process [PMID 11027288]
   directly negatively regulates (-) step 5 (STAT2 DNA-binding transcription factor activity) [direct assay: PMID 20870715]
5. DNA-binding transcription factor activity, enabled by STAT2 [direct assay: PMID 9020188]
   occurs in: nucleus [PMID 23139419]
   part of: type I interferon-mediated signaling pathway [PMID 23391734]